OptFlux repository model iCA1273: Anaplerotic Reactions
Organism: an organism that the file does not name
8 reactions and 10 genes.

1. Isocitrate lyase (ICL), EC 4.1.3.1
   Isocitrate → Glyoxylate + Succinate  (cytosol)
   Genes: ECW_m4374

2. malate synthase (MALS), EC 2.3.3.9
   Acetyl CoA + Glyoxylate + H2O → Coenzyme A + H+ + L Malate  (cytosol)
   Genes: ECW_m4373 or ECW_m3242

3. malic enzyme NAD (ME1), EC 1.1.1.38, 1.1.1.39
   L Malate + Nicotinamide adenine dinucleotide → CO2 + Nicotinamide adenine dinucleotide reduced + Pyruvate  (cytosol)
   Genes: ECW_m1607

4. malic enzyme NADP (ME2), EC 1.1.1.40
   L Malate + Nicotinamide adenine dinucleotide phosphate → CO2 + Nicotinamide adenine dinucleotide phosphate reduced + Pyruvate  (cytosol)
   Genes: ECW_m2682

5. inorganic diphosphatase (PPA), EC 3.6.1.1
   H2O + Diphosphate → H+ + 2 Phosphate  (cytosol)
   Genes: ECW_m4588 or ECW_m2725 or ECW_m2950

6. inorganic triphosphatase (PPA2), EC 3.6.1.25
   H2O + Inorganic triphosphate → H+ + Phosphate + Diphosphate  (cytosol)
   Genes: ECW_m2950 or ECW_m2725

7. phosphoenolpyruvate carboxylase (PPC), EC 4.1.1.31
   CO2 + H2O + Phosphoenolpyruvate → H+ + Oxaloacetate + Phosphate  (cytosol)
   Genes: ECW_m4312

8. phosphoenolpyruvate carboxykinase (PPCK), EC 4.1.1.49
   ATP + Oxaloacetate → ADP + CO2 + Phosphoenolpyruvate  (cytosol)
   Genes: ECW_m3658